Tmem100 (MGI:MGI:1915138)
Organism: Mus musculus
Type: Gene Ontology causal activity model

Annotated activities:
- Tmem100 acts causally upstream of or within angiogenesis [PMID 22783020]
- Tmem100 acts causally upstream of or within Notch signaling pathway [PMID 22783020]
- Tmem100 acts causally upstream of or within arterial endothelial cell differentiation [PMID 22783020]
- Tmem100 acts causally upstream of or within in utero embryonic development [PMID 22783020]
- Tmem100 acts causally upstream of or within vasculogenesis [PMID 22783020]
- Tmem100 acts causally upstream of or within endocardial cushion development (occurs in cardiovascular system) [PMID 25318679]
- Tmem100 acts causally upstream of or within epithelial to mesenchymal transition involved in endocardial cushion formation (occurs in cardiovascular system) [PMID 25318679]
- Tmem100 acts causally upstream of or within regulation of calcium-mediated signaling (occurs in endocardial cell) [PMID 25318679]
- Tmem100 acts causally upstream of or within positive regulation of phosphatidylinositol 3-kinase/protein kinase B signal transduction [PMID 22783020]
Other statements:
- Tmem100 (located in perinuclear region of cytoplasm) [PMID 22783020]